Thiophenes
Homo sapiens, Comparative Toxicogenomics Database, MeSH D013876

Thiophenes analog results in decreased activity of protein:
- CA1, CA2 (PMID 30537031)

Interactions in context:
- Thiophenes analog promotes the reaction [Tretinoin results in decreased expression of ABCE1 mRNA] (PMID 16140955)
- Thiophenes analog promotes the reaction [Tretinoin results in increased expression of ANXA1 mRNA] (PMID 16140955)
- Thiophenes analog promotes the reaction [Tretinoin results in increased expression of BIRC2 mRNA] (PMID 16140955)
- Thiophenes analog promotes the reaction [Tretinoin results in increased expression of CD53 mRNA] (PMID 16140955)
- Thiophenes analog promotes the reaction [Tretinoin results in increased expression of CDKN1A protein] (PMID 16140954)
- Thiophenes analog promotes the reaction [Tretinoin results in increased expression of CDKN1B protein] (PMID 16140954)
- Thiophenes analog promotes the reaction [Tretinoin results in decreased expression of CSE1L mRNA] (PMID 16140955)
- Thiophenes analog promotes the reaction [Tretinoin results in increased expression of CXCL8 mRNA] (PMID 16140955)
- Thiophenes analog promotes the reaction [Tretinoin results in decreased expression of DDX10 mRNA] (PMID 16140955)
- Thiophenes analog promotes the reaction [Tretinoin results in decreased expression of DDX18 mRNA] (PMID 16140955)
- Thiophenes analog promotes the reaction [Tretinoin results in decreased expression of EIF3B mRNA] (PMID 16140955)
- Thiophenes analog promotes the reaction [Tretinoin results in decreased expression of EIF3C mRNA] (PMID 16140955)
- Thiophenes analog promotes the reaction [Tretinoin results in decreased expression of EIF4E mRNA] (PMID 16140955)
- Thiophenes analog promotes the reaction [Tretinoin results in decreased expression of EIF4EBP1 mRNA] (PMID 16140955)
- Thiophenes analog promotes the reaction [Tretinoin results in increased expression of GAS7 mRNA] (PMID 16140955)
- Thiophenes analog promotes the reaction [Tretinoin results in decreased expression of GRB10 mRNA] (PMID 16140955)
- Thiophenes analog promotes the reaction [Tretinoin results in increased expression of GSTP1 mRNA] (PMID 16140955)
- Thiophenes analog promotes the reaction [Tretinoin results in increased expression of HDAC1 mRNA] (PMID 16140955)
- Thiophenes analog binds to and results in decreased activity of HRH3 protein (PMID 16616493)
- Thiophenes analog promotes the reaction [Tretinoin results in increased expression of ICAM3 mRNA] (PMID 16140955)
- Thiophenes analog promotes the reaction [Tretinoin results in increased expression of IFIT3 mRNA] (PMID 16140954)
- Thiophenes analog promotes the reaction [Tretinoin results in increased expression of IFITM1 mRNA] (PMID 16140955)
- Thiophenes inhibits the reaction [KEAP1 gene mutant form promotes the reaction [lipopolysaccharide, E coli O55-B5 results in increased expression of IL6 mRNA]] (PMID 23906629)
- Thiophenes analog promotes the reaction [Tretinoin results in increased expression of ITGA6 mRNA] (PMID 16140955)
- Thiophenes analog promotes the reaction [Tretinoin results in increased expression of LAMP2 mRNA] (PMID 16140955)
- Thiophenes analog promotes the reaction [Tretinoin results in increased expression of LY6E mRNA] (PMID 16140954)
- Thiophenes analog promotes the reaction [Tretinoin results in decreased expression of MPO mRNA] (PMID 16140954)
- Thiophenes analog promotes the reaction [Tretinoin results in decreased expression of MYC mRNA] (PMID 16140955)
- Thiophenes analog promotes the reaction [Tretinoin results in increased expression of MYH9 mRNA] (PMID 16140955)
- Thiophenes analog promotes the reaction [Tretinoin results in decreased expression of NAE1 mRNA] (PMID 16140955)
- Thiophenes analog promotes the reaction [Tretinoin results in increased expression of NMI mRNA] (PMID 16140955)
- Thiophenes analog promotes the reaction [Tretinoin results in decreased expression of PPM1G mRNA] (PMID 16140955)
- Thiophenes analog promotes the reaction [Tretinoin results in decreased expression of PRMT1 mRNA] (PMID 16140955)
- Thiophenes analog promotes the reaction [Tretinoin results in decreased expression of RABGGTB mRNA] (PMID 16140955)
- Thiophenes analog promotes the reaction [Tretinoin results in increased expression of RARA mRNA alternative form] (PMID 16140955)
- Thiophenes analog promotes the reaction [Tretinoin results in decreased phosphorylation of RB1 protein] (PMID 16140954)
- Thiophenes analog promotes the reaction [Tretinoin results in increased expression of RIGI mRNA] (PMID 16140955)
- Thiophenes analog promotes the reaction [Tretinoin results in decreased expression of RUVBL2 mRNA] (PMID 16140955)
- Thiophenes analog promotes the reaction [Tretinoin results in increased expression of STAT1 mRNA] (PMID 16140955)
- Thiophenes analog promotes the reaction [Tretinoin results in increased expression of STK10 mRNA] (PMID 16140955)
- Thiophenes analog promotes the reaction [Tretinoin results in increased expression of TGM2 mRNA] (PMID 16140955)
- Thiophenes analog promotes the reaction [Tretinoin results in increased expression of TNFSF10 mRNA] (PMID 16140955)
